Curated chemical-gene interactions, Comparative Toxicogenomics Database
Organism: Oryctolagus cuniculus

The compound results in increased expression of protein:
- BAX (PMID 25560393)

The compound results in decreased expression of protein:
- BCL2 (PMID 25560393)

The compound results in decreased phosphorylation of protein:
- MAPK8 (PMID 16000378)

Interactions in context:
- the compound inhibits the reaction [Daunorubicin results in increased cleavage of CASP3 protein] (PMID 22252735)
- the compound inhibits the reaction [[Nitroprusside results in increased abundance of Nitric Oxide] which results in increased expression of and results in increased activity of CASP3 protein] (PMID 22293420)
- the compound inhibits the reaction [[Nitroprusside results in increased abundance of Nitric Oxide] which results in increased expression of CASP3 mRNA] (PMID 22293420)
- the compound inhibits the reaction [Cisplatin results in increased phosphorylation of JUN protein] (PMID 25560393)
- the compound inhibits the reaction [Calcimycin results in increased phosphorylation of and results in increased activity of MAPK9 protein] (PMID 16000378)
- the compound results in decreased phosphorylation of and results in decreased activity of MAPK9 protein (PMID 16000378)
- the compound inhibits the reaction [[Nitroprusside results in increased abundance of Nitric Oxide] which results in increased expression of and results in increased activity of RELA protein] (PMID 22293420)
- the compound inhibits the reaction [[Nitroprusside results in increased abundance of Nitric Oxide] which results in increased expression of TP53 protein] (PMID 22293420)

Effects on cell and tissue processes:
- [the compound co-treated with Cisplatin] results in increased positive regulation of apoptotic process, in Adipocytes, Cells, Cultured (PMID 25560393)

Compound: pyrazolanthrone (MeSH C432165)
